CRTAC1
Organism: Homo sapiens
Identifier: Q9NQ79
Protein name: Cartilage acidic protein 1

Regulation collected from pathway and interaction resources:
- E2F4 (Transcription factor E2F4) regulates transcription of CRTAC1 [HTRIdb; PMID 17531812]
- Binding partners, no direction known: MAPRE2 [HINT, HuRI, IntAct; PMID 33961781, 25416956, 31515488, 32296183]

Intercellular roles and location: ecm, extracellular, intracellular, secreted